Automatic matches of the figure's words to Homo sapiens gene names (unchecked): ERBB2, AKT3, AKT1, MAPK3, AKT2

Caption: Adipogenic differentiation of ASCs. Schematic representation of adipogenic differentiation of ASCs: FGFR-1 activity and ErbB2 signaling downregulation are involved in the upregulation of Akt pathway and downregulation of Erk-1 in adipogenic differentiation of ASCs.
Paper: The Biomolecular Basis of Adipogenic Differentiation of Adipose-Derived Stem Cells. Maria Giovanna Scioli, et al. Int J Mol Sci. 2014 Apr;15(4):6517-6526. PMC4013644, F3
Pathway figure: Adipogenic differentiation of ASCs
